Pathway figure: Crosstalk between the different mechanisms underlying the modulation of NSPCs
Paper: Effects of addictive drugs on adult neural stem/progenitor cells. Chi Xu, et al. Cell Mol Life Sci. ;73(2):327-348. PMC4833708, F1
Possible Homo sapiens genes, matched automatically to the figure's text: CD46, NR2E1, PRKCE, TP53, TP63, TP73, CDKN1A, TCEAL1, NSG1, H3P16, EPHB2, MAPK1, MAPK3, TARBP2, TARBP2P1, NCOA6, WARS1, DICER1, PROX1, NOTCH1

Caption: Crosstalk between the different mechanisms underlying the modulation of NSPCs. The mechanisms by which morphine, cocaine and methamphetamine (METH) modulate adult NSPCs exemplify the crosstalk between the MAPK cascade, cell cycle regulation and miRNA expression induced by addictive drugs. Morphine up-regulates miR-181a by the ERK/TRBP/Dicer pathway. MiR-181a further controls Prox1/Notch1 signaling, which ultimately results in alterations of NSPC differentiation. Cocaine activates the miR-9/TLX loop, which in turn regulates p21 and further interferes with the effects of cell cycle regulatory molecules that alter proliferation and differentiation of NSPCs. On the other hand, cocaine up-regulates miR-124, which inhibits Notch1 expression, which results in cell cycle arrest. Methamphetamine activates the p53/p21 cascade, which blocks the effects of cell cycle regulatory molecules, resulting in the decreased proliferation and increased neuronal differentiation of NSPCs
